Sepsis induces interleukin 6, gp130/JAK2/STAT3, and muscle wasting
Sepsis induces interleukin 6, gp130/JAK2/STAT3, and muscle wasting. Lukas Zanders, et al. J Cachexia Sarcopenia Muscle. 2022 Feb;13(1):713-727. PMC8818599, F7

The IL‐6/gp130/JAK2/STAT3‐pathway mediates sepsis‐induced muscle atrophy. IL‐6 plasma levels are increased in critically ill human patients and mice with polymicrobial sepsis. IL‐6 acts on myocytes via the gp130 and IL‐6Rα‐complex and activates JAK2‐ and STAT3‐signalling, which leads to an increased expression of SOCS3. SOCS3 functions as a negative regulator of cytokine signalling and inhibits the growth promoting insulin/insulin‐receptor/Akt pathway by degradation of IRS‐1. Reduction of IRS‐1 is paralleled by a decreased Akt‐activity that results in a reduced protein synthesis and an increased protein degradation, which eventually mediate muscle atrophy. Inhibition of IL‐6/gp130 signalling by IL6st‐knockdown (e.g. Il6st siRNA and Il6st cKO), JAK2 (e.g. AG490), or STAT3 inhibition (e.g. C188‐9 and S3i‐201) prevents IL‐6‐induced SOCS3 expression as well as myocyte atrophy in vitro and skeletal muscle atrophy in vivo. Red arrows indicate changes related to increased IL‐6 plasma levels. Fbxo32 indicates F‐box protein 32; Gp130, glycoprotein 130; IRS‐1, insulin receptor substrate‐1; IL‐6, interleukin 6; IL‐6Rα, interleukin 6 receptor alpha; JAK2, Janus kinase‐2; MuRF1, muscle‐specific RING finger protein 1; PDK1, 3‐phosphoinositide‐dependent protein kinase 1; PI3K, phosphatidylinositol 3‐kinase; SOCS3, suppressor of cytokine signalling 3; STAT3, signal transducer and activator of transcription 3; Trim63, tripartite motif containing 63. Created with BioRender.com.

Text mining of the figure suggests these Homo sapiens genes: STAT3, JAK2, SOCS3, PDK1, IRS1, FBXO32
